Kinetic measurements of one enzymatic reaction
Homo sapiens: cholestanetriol 26-monooxygenase (EC 1.14.15.15).
  forward direction; recombinant; pH 7.4, 37 °C; Km(1alpha-Hydroxyvitamin D3) 1.13e-05 M, concentration(unknown compound) 2.5e-07 M, kcat 0.0075 s^-1, concentration(NADPH) 0.00025 M, concentration(1alpha-Hydroxyvitamin D3) 2.5e-06 to 5e-05 M

Reaction: H+ + NADPH + O2 + 1alpha-Hydroxyvitamin D3 <-> H2O + NADP+ + Calcitriol (SABIO-RK)
MetaNetX Reaction: MNXR131108